Lipid Metabolism:alpha-Linolenic acid metabolism in an organism that the file does not name
Subsystem of OptFlux repository model iCY1106, a genome-scale metabolic model of an organism that the file does not name. It holds 19 reactions and 17 genes.

reaction | equation | compartment | EC | gene rule | PMID
MAL1297: enoyl-CoA hydratase | 2 H+ + H2O + trans-2-Enoyl-OPC4-CoA -> 3-Oxo-OPC4-CoA | cytoplasm | 4.2.1.17 | MA-139-12 | -
MAL1313: acetyl-CoA acyltransferase | CoA + 3-Oxo-OPC4-CoA -> acyl-coa + OPC4-CoA | cytoplasm | 2.3.1.16 | (MA-072-257) or (MA-189-293) | -
MAL1299: enoyl-CoA hydratase | 2 H+ + H2O + trans-2-Enoyl-OPC6-CoA -> 3-Oxo-OPC6-CoA | cytoplasm | 4.2.1.17 | MA-139-12 | -
MAL1309: acetyl-CoA acyltransferase | CoA + 3-Oxo-OPC6-CoA -> acyl-coa + OPC4-CoA | cytoplasm | 2.3.1.16 | (MA-072-257) or (MA-189-293) | -
MAL1302: cytosolic phospholipase A2 | H2O + phosphatidylcholine -> 4 H+ + 1-acylglycerophosphocholine + alpha-Linolenate | cytoplasm | 3.1.1.4 | (MA-073-506) or (MA-101-497) or (MA-067-163) or (MA-101-668) | -
MAL1303: acyl-CoA oxidase | FAD + OPC8-CoA -> FADH2 + trans-2-Enoyl-OPC8-CoA | mitochondrion | 1.3.3.6 | (MA-067-75) or (MA-101-86) or (MA-101-142) or (MA-112-17) or (MA-112-171) or (MA-120-1) or (MA-153-685) or (MA-173-111) | -
MAL1300: enoyl-CoA hydratase | 2 H+ + H2O + trans-2-Enoyl-OPC8-CoA -> 3-Oxo-OPC8-CoA | mitochondrion | 4.2.1.17 | (MA-139-12) or (MA-326-201) | -
MAL1306: acetyl-CoA acyltransferase | CoA + 3-Oxo-OPC8-CoA -> OPC6-CoA + acyl-coa | mitochondrion | 2.3.1.16 | (MA-153-571) or (MA-189-293) | -
MAL1307: acyl-CoA oxidase | FAD + OPC6-CoA <-> FADH2 + trans-2-Enoyl-OPC6-CoA | mitochondrion | 1.3.3.6 | (MA-067-75) or (MA-101-86) or (MA-101-142) or (MA-112-17) or (MA-112-171) or (MA-120-1) or (MA-153-685) or (MA-173-111) | -
MAL1298: enoyl-CoA hydratase | 2 H+ + H2O + trans-2-Enoyl-OPC6-CoA -> 3-Oxo-OPC6-CoA | mitochondrion | 4.2.1.17 | (MA-139-12) or (MA-326-201) | -
MAL1310: acetyl-CoA acyltransferase | CoA + 3-Oxo-OPC6-CoA -> acyl-coa + OPC4-CoA | mitochondrion | 2.3.1.16 | (MA-153-571) or (MA-189-293) | -
MAL1311: acyl-CoA oxidase | FAD + OPC4-CoA <-> FADH2 + trans-2-Enoyl-OPC4-CoA | mitochondrion | 1.3.3.6 | (MA-067-75) or (MA-101-86) or (MA-101-142) or (MA-112-17) or (MA-112-171) or (MA-120-1) or (MA-153-685) or (MA-173-111) | -
MAL1296: enoyl-CoA hydratase | 2 H+ + H2O + trans-2-Enoyl-OPC4-CoA -> 3-Oxo-OPC4-CoA | mitochondrion | 4.2.1.17 | (MA-139-12) or (MA-326-201) | -
MAL1314: acetyl-CoA acyltransferase | CoA + 2 H+ + 3-Oxo-OPC4-CoA -> acyl-coa + OPC4-CoA | mitochondrion | 2.3.1.16 | (MA-153-571) or (MA-189-293) | -
MAL1304: acyl-CoA oxidase | FAD + OPC8-CoA -> FADH2 + trans-2-Enoyl-OPC8-CoA | cytoplasm | 1.3.3.6 | MA-112-17 | -
MAL1301: enoyl-CoA hydratase | 2 H+ + H2O + trans-2-Enoyl-OPC8-CoA -> (3S)-3-hydroxyacyl-CoA | cytoplasm | 4.2.1.17 | MA-139-12 | -
MAL1305: acetyl-CoA acyltransferase | CoA + 3-Oxo-OPC8-CoA -> acyl-coa + OPC6-CoA | cytoplasm | 2.3.1.16 | (MA-072-257) or (MA-189-293) | -
MAL1308: acyl-CoA oxidase | FAD + OPC6-CoA <-> FADH2 + trans-2-Enoyl-OPC6-CoA | peroxisome | 1.3.3.6 | MA-112-17 | -
MAL1312: acyl-CoA oxidase | FAD + OPC4-CoA <-> FADH2 + trans-2-Enoyl-OPC4-CoA | peroxisome | 1.3.3.6 | MA-112-17 | -